Reaction: D-glyceraldehyde-3-phosphate:NAD+ oxidoreductase (phosphorylating)
KEGG reaction R01061

Equation:
D-Glyceraldehyde 3-phosphate + Orthophosphate + NAD+ <=> 3-Phospho-D-glyceroyl phosphate + NADH + H+

Compounds:
* NAD+ (C00003, C21H28N7O14P2)
* NADH (C00004, C21H29N7O14P2)
* Orthophosphate (C00009, H3PO4)
* H+ (C00080, H)
* D-Glyceraldehyde 3-phosphate (C00118, C3H7O6P)
* 3-Phospho-D-glyceroyl phosphate (C00236, C3H8O10P2)

Substrate-product pairs:
* NAD+ / NADH (RC00001)
* D-Glyceraldehyde 3-phosphate / 3-Phospho-D-glyceroyl phosphate (RC00149)

Pathways:
* Glycolysis / Gluconeogenesis (map00010)
* Carbon fixation by Calvin cycle (map00710)
* Metabolic pathways (map01100)
* Biosynthesis of secondary metabolites (map01110)
* Microbial metabolism in diverse environments (map01120)
* Carbon metabolism (map01200)
* Biosynthesis of amino acids (map01230)

Modules:
* Glycolysis (Embden-Meyerhof pathway), glucose => pyruvate (M00001)
* Glycolysis, core module involving three-carbon compounds (M00002)
* Gluconeogenesis, oxaloacetate => fructose-6P (M00003)
* Reductive pentose phosphate cycle (Calvin cycle) (M00165)
* Semi-phosphorylative Entner-Doudoroff pathway, gluconate => glycerate-3P (M00308)
* D-galactonate degradation, De Ley-Doudoroff pathway, D-galactonate => glycerate-3P (M00552)

Enzymes:
* glyceraldehyde-3-phosphate dehydrogenase (phosphorylating) (EC 1.2.1.12)
* glyceraldehyde-3-phosphate dehydrogenase (NAD(P)+) (phosphorylating) (EC 1.2.1.59)

Orthologs:
* glyceraldehyde 3-phosphate dehydrogenase (phosphorylating) (GAPDH, gapA, K00134): human GAPDH; budding yeast TDH3, TDH1, TDH2; Arabidopsis GAPC2, GAPCP-2, GAPCP-1, GAPC1; E. coli gapA
* glyceraldehyde-3-phosphate dehydrogenase (NAD(P)+) (phosphorylating) (gap2, gapB, K00150)
* glyceraldehyde-3-phosphate dehydrogenase (phosphorylating), spermatogenic (GAPDHS, K10705): human GAPDHS

Comment:
* NADP+ (ec 1.2.1.59, see R01063)

Cross-references:
* RHEA: 10303
